Organism: Myxococcus xanthus (strain DK1622)

Member: Glycerol-3-phosphate dehydrogenase [NAD(P)+], gene gpsA (MXAN_1354), UniProt Q1DCL2, EC 1.1.1.94
  dihydroxyacetone phosphate + NADH + H(+) => sn-glycerol 3-phosphate + NAD(+) [RHEA:11092]
  dihydroxyacetone phosphate + NADPH + H(+) => sn-glycerol 3-phosphate + NADP(+) [RHEA:11096]
  Location: Cytoplasm
  Evidence for the pathway: by sequence model

Pathway: glycerophospholipid metabolism (membrane lipid metabolism) in Myxococcus xanthus (strain DK1622).
